Organism: Homo sapiens
Source: UniProt tissue, tissue

Members (12):
1. CPD, FER, MMP25, MTUS1, NOX1, PCSK9, PDCD4, PES1, PLEKHM1, RAD17, RHOXF1, TTYH2

Category: Colon carcinoma